ZW-49 Drug Metabolism (SMP0129803)

Organism: Homo sapiens
Category: Metabolite Pathway / Metabolic

Compounds and other labels in the diagram:
Amino acids; Protein